MNXR163682: oleoyl-CoA,ferrocytochrome-b5:oxygen oxidoreductase (6,7 cis-dehydrogenating)

Reaction: (6Z,9Z)-Octadecadienoyl-CoA + 2 Ferricytochrome b5 + 2 H2O = (9Z)-octadecenoyl-CoA + 2 Ferrocytochrome b5 + O2
Not balanced or not checked.
Compounds:
- (6Z,9Z)-Octadecadienoyl-CoA (MNXM1107380; keggC:C21935), C39H66N7O17P3S, charge 0, SMILES CCCCCCCC/C=C\C/C=C\CCCCC(=O)SCCNC(=O)CCNC(=O)[C@H](O)C(C)(C)COP(=O)(O)OP(=O)(O)OC[C@H]1O[C@@H](N2C=NC3=C2N=CN=C3N)[C@H](O)[C@@H]1OP(=O)(O)O
- Ferricytochrome b5 (MNXM726598; keggC:C00996)
- H2O (WATER; mnx:WATER), H2O, charge 0, SMILES [H]O[H]
- (9Z)-octadecenoyl-CoA (MNXM1364155; chebi:57387), C39H64N7O17P3S, charge -4, SMILES CCCCCCCC/C=C\CCCCCCCC(=O)SCCNC(=O)CCNC(=O)[C@H](O)C(C)(C)COP(=O)([O-])OP(=O)([O-])OC[C@H]1O[C@@H](N2C=NC3=C2N=CN=C3N)[C@H](O)[C@@H]1OP(=O)([O-])[O-]
- Ferrocytochrome b5 (MNXM726616; keggC:C00999)
- O2 (MNXM735438; chebi:15379), O2, charge 0, SMILES O=O
EC numbers: 1.14.19.3 (acyl-CoA 6-desaturase)

The same reaction in each source database:
- KEGG R12167 (oleoyl-CoA,ferrocytochrome-b5:oxygen oxidoreductase (6,7 cis-dehydrogenating)): Oleoyl-CoA + 2 Ferrocytochrome b5 + Oxygen + 2 H+ <=> (6Z,9Z)-Octadecadienoyl-CoA + 2 Ferricytochrome b5 + 2 H2O
